Stard7 (MGI:MGI:2139090)
Organism: Mus musculus
Type: Gene Ontology causal activity model

Annotated activities:
- Stard7 acts causally upstream of or within T-helper 2 cell cytokine production (occurs in lung) [PMID 25980009]
- Stard7 acts causally upstream of or within myeloid dendritic cell activation [PMID 25980009]
- Stard7 acts causally upstream of or within inflammatory response (occurs in lung) [PMID 25980009]
- Stard7 acts causally upstream of or within establishment of skin barrier (occurs in lung) [PMID 25980009]
- Stard7 acts causally upstream of or within inflammatory response (occurs in skin) [PMID 25980009]
- Stard7 acts causally upstream of or within T-helper 2 cell cytokine production (occurs in skin) [PMID 25980009]
- Stard7 acts causally upstream of or within mucociliary clearance [PMID 25980009]
- Stard7 acts causally upstream of or within type 2 immune response (occurs in lung) [PMID 25980009]
Other statements:
- Stard7 (located in cytoplasm) [PMID 25980009]